Thermodynamics of the reactions of L-fuculose-phosphate aldolase (EC 4.1.2.17), NIST TECRDB

L-fuculose 1-phosphate(aq) = glycerone phosphate(aq) + (S)-lactaldehyde(aq)
  Ghalambor M.A.; Heath E.C.; J. Biol. Chem.; 237 2427 (1962). Method: spectrophotometry. Buffer: Tris (0.05 mol dm-3).
  - K' 0.00046, T 310.15 K, pH 7.2, rating C